Progesterone
Rhinella arenarum, Comparative Toxicogenomics Database, MeSH D011374

Effects on cell and tissue processes:
- Progesterone affects negative regulation of water channel activity, in Oocytes (PMID 8928851)
- Progesterone results in decreased water transport, in Urinary Bladder (PMID 8928851)
- Progesterone results in decreased water transport, in Oocytes (PMID 8928851)
